Sphingolipid metabolic pathway in liver regeneration and HCC progression
Critical Roles of the Sphingolipid Metabolic Pathway in Liver Regeneration, Hepatocellular Carcinoma Progression and Therapy. Hiroyuki Nojima, et al. Cancers (Basel). 2024 Mar;16(5). PMC10931359, F1

Sphingolipid metabolic pathway in liver regeneration and HCC progression. Numerous agonists, including cytokines and growth factors, activate cytosolic SK to translocate to the plasma membrane and produce S1P. S1P can be irreversibly degraded by S1P lyase (SPL). It can also be dephosphorylated by S1P phosphatases (SPP). After being secreted by ABC transporters or Spns2, S1P binds and activates S1P receptors (S1PR1-5) and regulates numerous cellular functions such as proliferation, angiogenesis and migration. In de novo sphingolipid biosynthesis, serine and palmitoyl-CoA are converted to sphinganine and further modified to form ceramide. SM: sphingomyelin, Cer: ceramide, Cers: ceramide synthtase, ACdase: acid ceramidase, Sph: sphingosine, SK: sphingosine kinase, SPP: sphingosine phosphatase, SPL: sphingosine lyase, DES: dihydroceramide desaturase

Text mining of the figure suggests these Homo sapiens genes: MBTPS1, ABCB6, SPNS2, ASAH1, SFTA3, DES, SGPL1, HM13
